RHEA:45616: N-hexanoyl-1-hexadecanoyl-2-(9Z,12Z-octadecadienoyl)-sn-glycero-3-phosphoethanolamine + H2O = N-hexanoyl ethanolamine + 1-hexadecanoyl-2-(9Z,12Z-octadecadienoyl)-sn-glycero-3-phosphate + H(+)

Left side:
- N-hexanoyl-1-hexadecanoyl-2-(9Z,12Z-octadecadienoyl)-sn-glycero-3-phosphoethanolamine [N-caproyl-1-palmitoyl-2-linoleoyl-sn-glycero-3-phosphoethanolamine(1−)]: CHEBI:85297; formula C45H83NO9P, charge -1; SMILES CCCCC/C=C\C/C=C\CCCCCCCC(=O)O[C@H](COC(=O)CCCCCCCCCCCCCCC)COP(=O)([O-])OCCNC(=O)CCCCC
- H2O [water]: CHEBI:15377; formula H2O, charge 0; SMILES O
Right side:
- N-hexanoyl ethanolamine [N-(hexanoyl)ethanolamine]: CHEBI:85303; formula C8H17NO2, charge 0; SMILES CCCCCC(=O)NCCO
- 1-hexadecanoyl-2-(9Z,12Z-octadecadienoyl)-sn-glycero-3-phosphate [1-hexadecanoyl-2-(9Z,12Z-octadecadienoyl)-sn-glycero-3-phosphate(2−)]: CHEBI:72860; formula C37H67O8P, charge -2; SMILES CCCCC/C=C\C/C=C\CCCCCCCC(=O)O[C@H](COC(=O)CCCCCCCCCCCCCCC)COP(=O)([O-])[O-]
- H(+) [hydron]: CHEBI:15378; formula H, charge 1; SMILES [H+]
Reaction SMILES (left to right): CCCCC/C=C\C/C=C\CCCCCCCC(=O)O[C@H](COC(=O)CCCCCCCCCCCCCCC)COP(=O)([O-])OCCNC(=O)CCCCC.[H]O[H]>>CCCCCC(=O)NCCO.CCCCC/C=C\C/C=C\CCCCCCCC(=O)O[C@H](COC(=O)CCCCCCCCCCCCCCC)COP(=O)([O-])[O-].[H+]
Status: approved, chemically balanced.
Gene Ontology function: GO:0070290 N-acylphosphatidylethanolamine-specific phospholipase D activity
Specific form of: an N-acyl-1,2-diacyl-sn-glycero-3-phosphoethanolamine + H2O = an N-acylethanolamine + a 1,2-diacyl-sn-glycero-3-phosphate + H(+) (RHEA:33159)

Enzymes curated in Swiss-Prot (5 proteins, 5 organisms):
- Rattus norvegicus (Rat): Napepld, N-acyl-phosphatidylethanolamine-hydrolyzing phospholipase D (Q769K2; physiological direction left-to-right; experimental; PMID:16527816)
- Bos taurus (Bovine): NAPEPLD, N-acyl-phosphatidylethanolamine-hydrolyzing phospholipase D (Q58CN9; physiological direction left-to-right; by similarity)
- Homo sapiens (Human): NAPEPLD, N-acyl-phosphatidylethanolamine-hydrolyzing phospholipase D (Q6IQ20; physiological direction left-to-right; by similarity)
- Mus musculus (Mouse): Napepld, N-acyl-phosphatidylethanolamine-hydrolyzing phospholipase D (Q8BH82; physiological direction left-to-right; by similarity)
- Pongo abelii (Sumatran orangutan) (Pongo pygmaeus abelii): NAPEPLD, N-acyl-phosphatidylethanolamine-hydrolyzing phospholipase D (Q5RCU3; physiological direction left-to-right; by similarity)

Literature: PMID:16527816
